NUMB (numb homolog (Drosophila))
Signalling relations curated in SPIKE. Organism: Homo sapiens.

- Member of: NUMB-ITCH (complex)
- Upstream: MYC inhibits (-) NUMB by transcription regulation. MYC putative target genes [Zeller 2006, PMID 17093053]
- Downstream: NUMB inhibits (-) NOTCH1 [Hawkins 2004, PMID 15358736]
- Interacts with: ITCH [PMID 12682059]; EPS15 [PMID 9303539]; AP2A1 [PMID 17203073]; SIAH1 (IP) [PMID 16713569]; NOTCH1 (IP) [PMID 8755477, 16713569]; EGFR [PMID 16273093]; APP (IP) [PMID 12011466, 16189514]; LNX1 (IP) [PMID 16713569]; PRKCZ (IP) [PMID 17203073]